NADP+ (part 4 of 4)
KEGG compound C00006

Reactions
  Paspalicine + Oxygen + NADPH + H+ <=> Paspalinine + NADP+ + H2O (R10362, EC 1.14.13.-)
  13-Desoxyterpendole I + NADPH + H+ + Oxygen <=> Terpendole I + NADP+ + H2O (R10366, EC 1.14.13.-)
  20,21-Diprenylterpendole I + 3 Oxygen + 3 NADPH + 3 H+ <=> Lolitriol + 3 NADP+ + 4 H2O (R10367, EC 1.14.13.-)
  Lolitrem E + NADPH + Oxygen + H+ <=> Lolitrem B + NADP+ + 2 H2O (R10368, EC 1.14.21.-)
  Paspaline + 2 NADPH + 2 H+ + 2 Oxygen <=> Paspaline B + 2 NADP+ + 3 H2O (R10371, EC 1.14.13.-)
  Paspaline + Oxygen + NADPH + H+ <=> Terpendole E + NADP+ + H2O (R10373, EC 1.14.13.-)
  Terpendole E + 4 NADPH + 4 Oxygen + 4 H+ <=> 13-Desoxyterpendole I + Formate + 4 NADP+ + 5 H2O (R10376, EC 1.14.13.-)
  12-Demethyl-11,12-dehydropaspaline + 3 Oxygen + 3 NADPH + 3 H+ <=> Terpendole I + 3 NADP+ + 3 H2O (R10379, EC 1.14.13.-)
  Terpendole J + NADPH + Oxygen + H+ <=> Terpendole C + NADP+ + 2 H2O (R10381, EC 1.14.21.-)
  Versiconol acetate + NADP+ <=> Versiconal hemiacetal acetate + NADPH + H+ (R10399, EC 1.1.1.353)
  Versiconol + NADP+ <=> Versiconal + NADPH + H+ (R10400, EC 1.1.1.353)
  Kanamycin A + NADP+ <=> 2'-Dehydrokanamycin A + NADPH + H+ (R10417, EC 1.1.1.355)
  (S)-2-Chloropropanoate + NADP+ <=> 2-Chloroacrylate + NADPH + H+ (R10418, EC 1.3.1.103)
  GDP-beta-L-colitose + NADP+ <=> GDP-4-dehydro-3,6-dideoxy-alpha-D-mannose + NADPH + H+ (R10421, EC 1.1.1.356)
  3alpha-Hydroxysteroid + NADP+ <=> 3-Oxosteroid + NADPH + H+ (R10423, EC 1.1.1.213, 1.1.1.357)
  Aldopyranose + NADP+ <=> Aldono-1,5-lactone + NADPH + H+ (R10429, EC 1.1.1.359)
  Hydrogen sulfide + NADP+ <=> Sulfur + NADPH + H+ (R10438, EC 1.8.1.18)
  (1'S,5'S)-Averufin + NADPH + H+ + Oxygen <=> 1'-Hydroxyversicolorone + NADP+ + H2O (R10476)
  1'-Hydroxyversicolorone + NADPH + H+ + Oxygen <=> Versiconal hemiacetal acetate + NADP+ + H2O (R10477)
  Versicolorone + NADPH + H+ + Oxygen <=> Versiconol acetate + NADP+ + H2O (R10478)
  Versicolorin B + Oxygen + NADPH + H+ <=> Versicolorin A + NADP+ + 2 H2O (R10479)
  Hydrogen sulfide + Polysulfide(n) + NADP+ <=> Polysulfide(n+1) + NADPH + H+ (R10512, EC 1.8.1.19)
  2 NADPH + 2 H+ + Oxygen <=> 2 NADP+ + 2 H2O (R10518, EC 1.6.3.2)
  (R)-2-Hydroxyacid + NADP+ <=> 2-Oxo acid + NADPH + H+ (R10528, EC 1.1.1.272)
  Long-chain aldehyde + [Protein]-L-cysteine + NADP+ <=> [Protein]-S-(long-chain-acyl)-L-cysteine + NADPH + H+ (R10549, EC 1.2.1.50)
  L-Glyceraldehyde + NADPH + H+ <=> Glycerol + NADP+ (R10563, EC 1.1.1.372)
  dTDP-6-deoxy-D-allose + NADP+ <=> dTDP-4-oxo-6-deoxy-D-allose + NADPH + H+ (R10573, EC 1.1.1.364)
  4-Hydroxy-2,5-dimethylfuran-3(2H)-one + NADP+ <=> 4-Hydroxy-5-methyl-2-methylenefuran-3(2H)-one + NADPH + H+ (R10593, EC 1.3.1.105)
  D-Glyceraldehyde + NADP+ + H2O <=> D-Glycerate + NADPH + H+ (R10615, EC 1.2.1.89)
  NADP+ <=> 2'-Phospho-cyclic ADP-ribose + Nicotinamide + H+ (R10631, EC 2.4.99.20)
  alpha-NADPH + H+ + Oxygen <=> NADP+ + Hydrogen peroxide (R10636, EC 1.6.3.5)
  (Z)-Phenylacetaldehyde oxime + NADPH + Oxygen + H+ <=> Mandelonitrile + NADP+ + 2 H2O (R10637)
  dTDP-beta-L-evernosamine + NADPH + H+ + Oxygen <=> dTDP-N-hydroxy-beta-L-evernosamine + NADP+ + H2O (R10662, EC 1.14.13.187)
  dTDP-N-hydroxy-beta-L-evernosamine + NADPH + H+ + Oxygen <=> dTDP-2,3,6-trideoxy-3-C-methyl-4-O-methyl-3-nitroso-beta-L-arabino-hexopyranose + NADP+ + 2 H2O (R10663, EC 1.14.13.187)
  dTDP-beta-L-evernosamine + 2 NADPH + 2 H+ + 2 Oxygen <=> dTDP-2,3,6-trideoxy-3-C-methyl-4-O-methyl-3-nitroso-beta-L-arabino-hexopyranose + 2 NADP+ + 3 H2O (R10664, EC 1.14.13.187)
  UDP-2-acetamido-2,6-dideoxy-beta-L-talose + NADP+ <=> UDP-2-acetamido-2,6-dideoxy-beta-L-arabino-hexos-4-ulose + NADPH + H+ (R10665, EC 1.1.1.367)
  (E)-Phenylacetaldoxime + L-Cysteine + NADPH + Oxygen + H+ <=> S-(Phenylacetothiohydroximoyl)-L-cysteine + NADP+ + 2 H2O (R10670, EC 1.14.14.45, 1.14.-.-)
  (E)-4-Hydroxyphenylacetaldehyde oxime + L-Cysteine + NADPH + Oxygen + H+ <=> S-(Hydroxyphenylacetothiohydroximoyl)-L-cysteine + NADP+ + 2 H2O (R10672, EC 1.14.14.45)
  20,21-Diprenylterpendole J + 3 Oxygen + 3 NADPH + 3 H+ <=> Lolitrem E + 3 NADP+ + 4 H2O (R10692, EC 1.14.13.-)
  20,21-Diprenylterpendole C + 3 Oxygen + 3 NADPH + 3 H+ <=> Lolitrem B + 3 NADP+ + 4 H2O (R10694, EC 1.14.13.-)
  Acetone + NADPH + H+ + Oxygen <=> Methyl acetate + NADP+ + H2O (R10704, EC 1.14.13.226)
  5-Methyl-1-naphthoate + NADPH + H+ + Oxygen <=> 3-Hydroxy-5-methyl-1-naphthoate + NADP+ + H2O (R10725, EC 1.14.13.189)
  (R)-2-Methylpyrrolidine + NADP+ <=> 2-Methyl-1-pyrroline + NADPH + H+ (R10730, EC 1.5.1.48)
  (S)-2-Hydroxyacid + NADP+ <=> 2-Oxo acid + NADPH + H+ (R10786, EC 1.1.1.375)
  L-Arabinose + NADP+ <=> L-Arabinono-1,4-lactone + NADPH + H+ (R10787, EC 1.1.1.376)
  L-Rhamnose + NADP+ <=> L-Rhamnono-1,4-lactone + NADPH + H+ (R10788, EC 1.1.1.377, 1.1.1.378)
  L-Ornithine + NADPH + H+ + Oxygen <=> N5-Hydroxy-L-ornithine + NADP+ + H2O (R10789, EC 1.14.13.195, 1.14.13.196)
  Dihydrosanguinarine + NADP+ <=> Sanguinarine + NADPH + H+ (R10799, EC 1.3.1.107)
  Dihydrochelirubine + NADP+ <=> Chelirubine + NADPH + H+ (R10801, EC 1.3.1.107)
  Very-long-chain (3R)-3-hydroxyacyl-CoA + NADP+ <=> Very-long-chain 3-oxoacyl-CoA + NADPH + H+ (R10826, EC 1.1.1.330)
  Very-long-chain acyl-CoA + NADP+ <=> Very-long-chain trans-2,3-dehydroacyl-CoA + NADPH + H+ (R10828, EC 1.3.1.93)
  L-Allothreonine + NADP+ <=> L-2-Amino-3-oxobutanoic acid + NADPH + H+ (R10851, EC 1.1.1.381)
  L-Allothreonine + NADP+ <=> Aminoacetone + CO2 + NADPH + H+ (R10852, EC 1.1.1.381)
  3,6-Anhydro-alpha-L-galactopyranose + NADP+ + H2O <=> 3,6-Anhydro-L-galactonate + NADPH + H+ (R10862, EC 1.2.1.92)
  Mycinamicin VIII + NADPH + Oxygen + H+ <=> Mycinamicin VII + NADP+ + H2O (R10875, EC 1.14.13.-)
  Mycinamicin IV + NADPH + Oxygen + H+ <=> Mycinamicin V + NADP+ + H2O (R10877, EC 1.14.13.-)
  Mycinamicin V + NADPH + Oxygen + H+ <=> Mycinamicin II + NADP+ + H2O (R10878, EC 1.14.13.-)
  Mycinamicin IV + NADPH + Oxygen + H+ <=> Mycinamicin I + NADP+ + H2O (R10879, EC 1.14.13.-)
  (R)-Ipsdienol + NADP+ <=> Ipsdienone + NADPH + H+ (R10919, EC 1.1.1.386)
  LysW-L-glutamyl 5-phosphate + NADPH + H+ <=> LysW-L-glutamate 5-semialdehyde + NADP+ + Orthophosphate (R10931, EC 1.2.1.106)
  Tetracenomycin B2 + 2 Oxygen + H2O + 2 NADPH + 2 H+ <=> 8-Demethyltetracenomycin C + 2 NADP+ + 2 H2O (R10954, EC 1.14.13.200)
  5-Oxopentanoate + NADP+ + H2O <=> Glutarate + NADPH + H+ (R10982, EC 1.2.1.-)
  L-Serine + NADP+ <=> Aminoacetaldehyde + CO2 + NADPH + H+ (R10984, EC 1.1.1.276)
  Cholesterol + Oxygen + NADPH + H+ <=> 7-Dehydrocholesterol + NADP+ + 2 H2O (R11008, EC 1.14.19.21)
  5,6,7,8-Tetrahydromonapterin + NADP+ <=> 7,8-Dihydromonapterin + NADPH + H+ (R11019, EC 1.5.1.50)
  5-Guanidino-2-oxopentanoate + NADPH + H+ + Ammonia <=> L-Arginine + NADP+ + H2O (R11032, EC 1.4.1.25)
  dTDP-3,4-dioxo-2,6-dideoxy-D-glucose + NADPH + H+ <=> dTDP-4-oxo-2,6-dideoxy-D-allose + NADP+ (R11051, EC 1.1.1.-)
  2-Phytyl-1,4-naphthoquinone + NADPH + H+ <=> Demethylphylloquinol + NADP+ (R11061, EC 1.6.5.12)
  24-Methylenecholesterol + NADPH + H+ <=> 24-epi-Campesterol + NADP+ (R11096, EC 1.3.1.-)
  24-epi-Campesterol + NADPH + H+ + Oxygen <=> Brassicasterol + NADP+ + 2 H2O (R11097, EC 1.14.19.41)
  Aminopyrrolnitrin + 2 NADPH + 2 Oxygen + 2 H+ <=> Pyrrolnitrin + 2 NADP+ + 2 H2O (R11107, EC 1.14.13.-)
  Acetyl-CoA + 5 Malonyl-CoA + 3 NADPH + 3 H+ <=> 5-Methyl-1-naphthoate + 6 CoA + 5 CO2 + 4 H2O + 3 NADP+ (R11124, EC 2.3.1.236)
  Acetyl-CoA + 5 Malonyl-CoA + 2 NADPH + 2 H+ <=> 2-Hydroxy-5-methyl-1-naphthoate + 6 CoA + 5 CO2 + 3 H2O + 2 NADP+ (R11125, EC 2.3.1.237)
  Protodeoxyviolaceinic acid + Oxygen + NADPH + H+ <=> Deoxyviolaceinic acid + NADP+ + H2O (R11132, EC 1.14.13.224)
  Protodeoxyviolaceinic acid + NADPH + Oxygen + H+ <=> Protoviolaceinic acid + NADP+ + H2O (R11134, EC 1.14.13.217)
  Protoviolaceinic acid + Oxygen + NADPH + H+ <=> Violaceinic acid + NADP+ + H2O (R11135, EC 1.14.13.224)
  Lithocholic acid + NADP+ <=> 3-Oxo-5beta-cholanate + NADPH + H+ (R11145, EC 1.1.1.392)
  Isolithocholate + NADP+ <=> 3-Oxo-5beta-cholanate + NADPH + H+ (R11146, EC 1.1.1.393)
  Rifampicin + NADPH + Oxygen + H+ <=> 2-Hydroxy-2,27-secorifampicin + NADP+ + H2O (R11152, EC 1.14.13.211)
  Asperlicin C + NADPH + H+ + Oxygen <=> Asperlicin E + NADP+ + H2O (R11157, EC 1.14.13.216)
  4-Hydroxy-3-methylbenzaldehyde + NADP+ + H2O <=> 4-Hydroxy-3-methylbenzoate + NADPH + H+ (R11195, EC 1.2.1.96)
  4-Hydroxyisophthalate + Oxygen + NADPH + H+ <=> 3,4-Dihydroxybenzoate + H2O + NADP+ + CO2 (R11198, EC 1.14.13.-)
  Bacteriochlorophyll a + 3 NADP+ <=> Geranylgeranyl bacteriochlorophyllide a + 3 NADPH + 3 H+ (R11226, EC 1.3.1.111)
  (S)-2,3,4,5-Tetrahydropyridine-2-carboxylate + NADP+ + 2 H2O <=> L-2-Aminoadipate + NADPH + H+ (R11232, EC 1.2.1.31)
  3''-Oxoribostamycin + NADPH + H+ <=> Xylostasin + NADP+ (R11266, EC 1.1.1.-)
  4'-Oxolividamine + NADPH + H+ <=> Lividamine + NADP+ (R11276, EC 1.1.1.-)
  4'-Oxonebramine + NADPH + H+ <=> Nebramine + NADP+ (R11277, EC 1.1.1.-)
  D-Erythritol 1-phosphate + NADP+ <=> D-Erythrulose 1-phosphate + NADPH + H+ (R11341, EC 1.1.1.402)
  Aurachin C + NADPH + H+ + Oxygen <=> 4-Hydroxy-2-methyl-3-oxo-4-[(2E,6E)-farnesyl]-3,4-dihydroquinoline 1-oxide + NADP+ + H2O (R11383, EC 1.14.13.222)
  Aurachin C + NADPH + H+ + Oxygen <=> Aurachin C epoxide + NADP+ + H2O (R11385, EC 1.14.13.222)
  [F-actin]-L-methionine + NADPH + Oxygen + H+ <=> [F-actin]-L-methionine-(R)-S-oxide + NADP+ + H2O (R11425, EC 1.14.13.225)
  (2S,3R)-Flavan-3-ol + 2 NADP+ <=> Anthocyanidin with a 3-hydroxy group + 2 NADPH + H+ (R11426, EC 1.3.1.112)
  (2S,3S)-Flavan-3-ol + 2 NADP+ <=> Anthocyanidin with a 3-hydroxy group + 2 NADPH + H+ (R11427, EC 1.3.1.112)
  8 Malonyl-CoA + 7 NADPH + 7 H+ + Acyl-carrier protein <=> 3-Hydroxyhexadeca-4,6,8,10,12,14-hexaenoyl-[acp] + 8 CoA + 8 CO2 + 6 H2O + 7 NADP+ (R11435)
  2 Malonyl-CoA + Acyl-carrier protein + 2 NADPH + 2 H+ + S-Adenosyl-L-methionine <=> (S)-2-Methylbutanoyl-[acp] + 2 CoA + 2 CO2 + 2 NADP+ + S-Adenosyl-L-homocysteine + H2O (R11445, EC 2.3.1.244)
  (-)-Jasmonic acid + NADPH + H+ + Oxygen <=> trans-12-Hydroxyjasmonic acid + NADP+ + H2O (R11446, EC 1.14.13.228)
  tert-Butyl alcohol + NADPH + H+ + Oxygen <=> 2-Methylpropane-1,2-diol + NADP+ + H2O (R11447, EC 1.14.13.229)
  Tetracycline + NADPH + H+ + Oxygen <=> 11a-Hydroxytetracycline + NADP+ + H2O (R11449, EC 1.14.13.231)
  Eicosanoyl-CoA + 4 Methylmalonyl-CoA + 8 NADPH + 8 H+ + Acyl-carrier protein <=> C32-Mycocerosyl-[acp] + 5 CoA + 4 CO2 + 8 NADP+ + 4 H2O (R11450, EC 2.3.1.111)
  Stearoyl-CoA + 3 Methylmalonyl-CoA + 6 NADPH + 6 H+ + Acyl-carrier protein <=> C27-Mycolipanoyl-[acp] + 4 CoA + 3 CO2 + 6 NADP+ + 3 H2O (R11451, EC 2.3.1.252)
  dTDP-4-oxo-2-deoxy-alpha-D-pentos-2-ene + NADPH + H+ <=> dTDP-4-oxo-2-deoxy-beta-L-xylose + NADP+ (R11474, EC 1.1.1.-)
  tert-Amyl alcohol + NADPH + H+ + Oxygen <=> Isoprenyl alcohol + NADP+ + 2 H2O (R11477, EC 1.14.19.48)
  Reduced flavodoxin + NADP+ <=> Oxidized flavodoxin + NADPH + H+ (R11485, EC 1.19.1.1)
  (2R,3S,4S)-Leucoanthocyanidin + NADP+ <=> (2R,3R)-Dihydroflavonol + NADPH + H+ (R11500, EC 1.1.1.219)
  Geranylgeranyl bacteriochlorophyllide b + 3 NADPH + 3 H+ <=> Bacteriochlorophyll b + 3 NADP+ (R11518, EC 1.3.1.111)
  Oxytetracycline + NADPH + H+ + Oxygen <=> 11a-Hydroxyoxytetracycline + NADP+ + H2O (R11525, EC 1.14.13.231)
  Chlortetracycline + NADPH + H+ + Oxygen <=> 11a-Hydroxy-7-chlortetracycline + NADP+ + H2O (R11526, EC 1.14.13.231)
  4-Hydroxybenzoyl-[acp] + 8 Malonyl-CoA + 16 NADPH + 16 H+ <=> 17-(4-Hydroxyphenyl)heptadecanoyl-[acp] + 8 CO2 + 8 CoA + 16 NADP+ + 8 H2O (R11615, EC 2.3.1.261)
  4-Hydroxybenzoyl-[acp] + 9 Malonyl-CoA + 18 NADPH + 18 H+ <=> 19-(4-Hydroxyphenyl)nonadecanoyl-[acp] + 9 CO2 + 9 CoA + 18 NADP+ + 9 H2O (R11616, EC 2.3.1.261)
  4-Keto-2-undecylpyrroline + NADPH + H+ <=> 2-Undecylpyrrole + NADP+ + H2O (R11663)
  4-Hydroxy-2,2'-bipyrrole-5-methanol + NADP+ <=> 4-Hydroxy-2,2'-bipyrrole-5-carbaldehyde + NADPH + H+ (R11668)
  (2S)-3-Sulfolactaldehyde + NADP+ + H2O <=> (S)-3-Sulfolactate + NADPH + H+ (R11678, EC 1.2.1.97)
  L-2-Aminoadipate 6-semialdehyde + NADP+ + AMP + Diphosphate <=> L-2-Aminoadipate + NADPH + H+ + ATP (R11679, EC 1.2.1.95)
  Hydroxylaminobenzene + 2 NADP+ + H2O <=> Nitrobenzene + 2 NADPH + 2 H+ (R11744, EC 1.7.1.16)
  Norcraugsodine + NADPH + H+ <=> Norbelladine + NADP+ (R11751, EC 1.4.1.-)
  6-(1'-Hydroxy-2'-oxopropyl)-tetrahydropterin + NADP+ <=> 6-Pyruvoyltetrahydropterin + NADPH + H+ (R11763, EC 1.1.1.153, 1.1.1.213)
  Tetrahydrobiopterin + NADP+ <=> 6-(1'-Hydroxy-2'-oxopropyl)-tetrahydropterin + NADPH + H+ (R11764, EC 1.1.1.21)
  Tetrahydrobiopterin + NADP+ <=> 7,8-Dihydrobiopterin + NADPH + H+ (R11765, EC 1.5.1.3, 1.5.1.33)
  (2R,3S)-2-Alkyl-3-hydroxyalkanoate + NADP+ <=> (R)-2-Alkyl-3-oxoalkanoate + NADPH + H+ (R11774, EC 1.1.1.412)
  (3R,4R)-3-[(1S)-1-Hydroxyalkyl]-4-(hydroxymethyl)oxolan-2-one + NADP+ <=> (3R,4R)-3-Alkanoyl-4-(hydroxymethyl)oxolan-2-one + NADPH + H+ (R11776, EC 1.1.1.413)
  omega-(Methylthio)alkyl-glucosinolate + NADPH + H+ + Oxygen <=> omega-(Methylsulfinyl)alkyl-glucosinolate + NADP+ + H2O (R11804, EC 1.14.13.237)
  Dimethylamine + NADPH + H+ + Oxygen <=> Methylamine + Formaldehyde + NADP+ + H2O (R11805, EC 1.14.13.238)
  (4R)-4,2'-Dihydroxyisoflavan + NADP+ <=> (3R)-2'-Hydroxyisoflavanone + NADPH + H+ (R11877, EC 1.1.1.348)
  Acetylhydrazine + NADPH + H+ + Oxygen <=> Hepatotoxins + NADP+ + H2O (R11904, EC 1.14.14.-)
  Isonicotinoyl radical + NADP+ <=> Isonicotinoyl-NADP adduct (R11909)
  L-Carnitine + NADPH + H+ + Oxygen <=> (3R)-3-Hydroxy-4-oxobutanoate + Trimethylamine + NADP+ + H2O (R11911, EC 1.14.13.239)
  [(3S,4R)-4-Alkanoyl-5-oxooxolan-3-yl]methyl phosphate + NADP+ <=> (4-Alkanoyl-5-oxo-2,5-dihydrofuran-3-yl)methyl phosphate + NADPH + H+ (R11927, EC 1.3.1.113)
  4-Hydroxybenzoate + 2 NADPH + 2 Bromide + 2 Oxygen + 4 H+ <=> 2,4-Dibromophenol + 2 NADP+ + CO2 + 4 H2O (R12013, EC 1.14.19.55)
  4-Hydroxybenzoate + NADPH + Bromide + Oxygen + 2 H+ <=> 3-Bromo-4-hydroxybenzoate + NADP+ + 2 H2O (R12015, EC 1.14.19.55)
  3-Bromo-4-hydroxybenzoate + NADPH + Bromide + Oxygen + 2 H+ <=> 2,4-Dibromophenol + NADP+ + CO2 + 2 H2O (R12016, EC 1.14.19.55)
  3,4-Dihydroxybenzoate + 2 NADPH + 2 Bromide + 2 Oxygen + 4 H+ <=> 3,5-Dibromobenzene-1,2-diol + 2 NADP+ + CO2 + 4 H2O (R12018, EC 1.14.19.55)
  3,4-Dihydroxybenzoate + NADPH + Bromide + Oxygen + 2 H+ <=> 3-Bromo-4,5-dihydroxybenzoate + NADP+ + 2 H2O (R12019, EC 1.14.19.55)
  3-Bromo-4,5-dihydroxybenzoate + NADPH + Bromide + Oxygen + 2 H+ <=> 3,5-Dibromobenzene-1,2-diol + NADP+ + CO2 + 2 H2O (R12020, EC 1.14.19.55)
  Stearoyl-CoA + NADPH + H+ + Oxygen <=> Oleoyl-CoA + NADP+ + 2 H2O (R12048, EC 1.14.19.-)
  Aurachin D + NADPH + H+ + Oxygen <=> Aurachin C + NADP+ + H2O (R12051, EC 1.14.13.-)
  Aurachin B + NADPH + H+ + Oxygen <=> Aurachin B epoxide + NADP+ + H2O (R12052, EC 1.14.13.-)
  Dihydrochanoclavine-I aldehyde + NADP+ <=> Chanoclavine-I aldehyde + NADPH + H+ (R12090, EC 1.3.1.100)
  Dihydro-4-coumaroyl-CoA + NADP+ <=> p-Coumaroyl-CoA + NADPH + H+ (R12112, EC 1.3.1.117)
  Dihydroferuloyl-CoA + NADP+ <=> Feruloyl-CoA + NADPH + H+ (R12113, EC 1.3.1.117)
  9-Hydroxy-12-oxo-10(E),15(Z)-octadecadienoic acid + NADPH + H+ <=> 9-Hydroxy-12-oxo-15(Z)-octadecenoic acid + NADP+ (R12141, EC 1.3.1.-)
  L-Galactose + NADP+ <=> L-Galactono-1,5-lactone + NADPH + H+ (R12156, EC 1.1.1.-)
  L-Tyrosinal + NADP+ + AMP + Diphosphate <=> L-Tyrosine + NADPH + H+ + ATP (R12235, EC 1.2.1.101)
  Staphylopine + NADP+ + H2O <=> (2S)-2-Amino-4-{[(1R)-1-carboxy-2-(1H-imidazol-4-yl)ethyl]amino}butanoate + Pyruvate + NADPH + H+ (R12237, EC 1.5.1.52)
  (R)-3-(3,4-Dihydroxyphenyl)lactate + NADP+ <=> 3-(3,4-Dihydroxyphenyl)pyruvate + NADPH + H+ (R12252, EC 1.1.1.237)
  Prephytoene diphosphate + NADPH + H+ <=> Lycopaoctaene + Diphosphate + NADP+ (R12280, EC 2.5.1.148)
  2 Geranylgeranyl diphosphate + NADPH + H+ <=> Lycopaoctaene + 2 Diphosphate + NADP+ (R12281, EC 2.5.1.148)
  Acetyl-CoA + n Malonyl-CoA + n NADPH + n NADH + 2n H+ <=> Long-chain acyl-CoA + n CoA + n CO2 + n NADP+ + n NAD+ + n H2O (R12328, EC 2.3.1.-)
  6 Malonyl-CoA + 5 NADPH + NADH + 6 H+ <=> (2E,5S,6E,8E,10E)-5-Hydroxydodeca-2,6,8,10-tetraenal + 6 CoA + 5 NADP+ + NAD+ + 6 CO2 + 4 H2O (R12337, EC 2.3.1.281)
  3beta-Hydroxy-4alpha-methylsteroid-4beta-carboxylate + NADP+ <=> 4alpha-Methyl-3-oxosteroid + NADPH + CO2 + H+ (R12362, EC 1.1.1.417)
  8 (S)-Methylmalonyl-CoA + Palmitoyl-[(hydroxy)phthioceranic acid synthase] + 16 NADPH + 16 H+ <=> 8 CoA + C40-Phthioceranyl-[(hydroxy)phthioceranic acid synthase] + 16 NADP+ + 8 CO2 + 8 H2O (R12380, EC 2.3.1.287)
  7 (S)-Methylmalonyl-CoA + Palmitoyl-[(hydroxy)phthioceranic acid synthase] + 14 NADPH + 14 H+ <=> 7 CO2 + C37-Phthioceranyl-[(hydroxy)phthioceranic acid synthase] + 14 NADP+ + 7 CoA + 7 H2O (R12381, EC 2.3.1.287)
  Cycloeucalenone + NADPH + H+ <=> Cycloeucalenol + NADP+ (R12399, EC 1.1.1.270)
  Episterone + NADPH + H+ <=> Episterol + NADP+ (R12400, EC 1.1.1.270)
  Avenastenone + NADPH + H+ <=> Delta7-Avenasterol + NADP+ (R12401, EC 1.1.1.270)
  3beta-Hydroxysteroid + NADP+ <=> 3-Oxosteroid + NADPH + H+ (R12402, EC 1.1.1.270)
  4alpha-Carboxy-5alpha-cholesta-8,24-dien-3beta-ol + NADP+ <=> Zymosterone + NADPH + H+ + CO2 (R12404, EC 1.1.1.170)
  Zymosterone + NADPH + H+ <=> Zymosterol + NADP+ (R12405, EC 1.1.1.270)
  3beta-Hydroxysteroid-4alpha-carboxylate + NADP+ <=> 3-Oxosteroid + CO2 + NADPH + H+ (R12406, EC 1.1.1.170)
  2 Reduced [2Fe-2S] ferredoxin + NADP+ + H+ <=> 2 Oxidized [2Fe-2S] ferredoxin + NADPH (R12422, EC 1.18.1.7)
  Cyclohexane-1-carbonyl-CoA + NADP+ <=> Cyclohex-1-ene-1-carbonyl-CoA + NADPH + H+ (R12453, EC 1.3.1.120)
  4-Nitrobenzoyl-CoA + Malonyl-CoA + 4 (S)-Methylmalonyl-CoA + 4 NADPH + 4 H+ <=> Demethylluteothin + 5 CO2 + 6 CoA + 4 NADP+ + 3 H2O (R12467, EC 2.3.1.289)
  4-Nitrobenzoyl-CoA + Malonyl-CoA + 6 (S)-Methylmalonyl-CoA + 6 NADPH + 6 H+ <=> Demethyldeoxyspectinabilin + 7 CO2 + 8 CoA + 6 NADP+ + 5 H2O (R12468, EC 2.3.1.290)
  Stachydrine + NADPH + H+ + Oxygen <=> N-Methyl-L-proline + Formaldehyde + NADP+ + H2O (R12512, EC 1.14.13.247)
  (6E)-8-Oxogeranial + NADPH + H+ <=> (S)-8-Oxocitronellyl enol + NADP+ (R12518, EC 1.3.1.122)
  (6E)-8-Oxogeranial + NADPH + H+ <=> (R)-8-Oxocitronellyl enol + NADP+ (R12519, EC 1.3.1.123)
  UDP-2-acetamido-2,6-dideoxy-beta-L-lyxo-4-hexulose + NADPH + H+ <=> UDP-2-acetamido-2,6-dideoxy-beta-L-talose + NADP+ (R12552, EC 1.1.1.367)
  UDP-2-acetamido-4-dehydro-2,6-dideoxyglucose + NADPH + H+ <=> UDP-2-acetamido-2,6-dideoxy-alpha-D-glucose + NADP+ (R12556, EC 1.1.1.426, 1.1.1.-)
  UDP-2-acetamido-2,6-dideoxy-beta-L-lyxo-4-hexulose + NADPH + H+ <=> UDP-2-acetamido-2,6-dideoxy-beta-L-mannose + NADP+ (R12604, EC 1.1.1.-)
  trans-2,3-Dehydroacyl-CoA + NADP+ <=> (2E,4Z)-2,4-Dienoyl-CoA + NADPH + H+ (R12620, EC 1.3.1.34)
  (3E)-3-Enoyl-CoA + NADP+ <=> (2E,4E)-2,4-Dienoyl-CoA + NADPH + H+ (R12629, EC 1.3.1.124)
  (3E)-3-Enoyl-CoA + NADP+ <=> (2E,4Z)-2,4-Dienoyl-CoA + NADPH + H+ (R12630, EC 1.3.1.124)
  D-Xylose + NADP+ <=> D-Xylono-1,4-lactone + NADPH + H+ (R12643, EC 1.1.1.424)
  7,8-Dihydrobiopterin + NADP+ <=> Biopterin + NADPH + H+ (R12644, EC 1.5.1.33)
  3 Malonyl-CoA + 5 Methylmalonyl-CoA + 7 NADPH + 7 H+ <=> Protomycinolide IV + 8 CoA + 8 CO2 + 4 H2O + 7 NADP+ (R12660)
  Agroclavine + NADPH + H+ + Oxygen <=> Elymoclavine + NADP+ + H2O (R12827, EC 1.14.13.-)
  Elymoclavine + 2 NADPH + 2 H+ + 2 Oxygen <=> Paspalic acid + 2 NADP+ + 3 H2O (R12828, EC 1.14.13.-)
  Xanthotoxin + NADPH + Oxygen + H+ <=> 5-Hydroxyxanthotoxin + NADP+ + H2O (R12877, EC 1.14.14.-)
  Scopoletin + NADPH + Oxygen + H+ <=> Fraxetin + NADP+ + H2O (R12878, EC 1.14.14.-)
  Esculetin + NADPH + Oxygen + H+ <=> 6,7,8-Trihydroxycoumarin + NADP+ + H2O (R12879, EC 1.14.14.-)
  3-Dehydroshikimate + NADP+ <=> 3,5-Dehydroshikimate + NADPH + H+ (R12885, EC 1.1.1.25)
  L-Aspartate + 3 NADPH + 3 H+ + 3 Oxygen <=> (2S)-2-Nitrobutanedioate + 3 NADP+ + 4 H2O (R12907, EC 1.14.13.248)
  L-Aspartate + NADPH + H+ + Oxygen <=> N-Hydroxy-L-aspartate + NADP+ + H2O (R12908, EC 1.14.13.248)
  N-Hydroxy-L-aspartate + NADPH + H+ + Oxygen <=> N,N-Dihydroxy-L-aspartate + NADP+ + H2O (R12909, EC 1.14.13.248)
  (2S)-2-Nitrosobutanedioate + NADPH + H+ + Oxygen <=> (2S)-2-Nitrobutanedioate + NADP+ + H2O (R12911, EC 1.14.13.248)
  3-Amino-4-hydroxybenzoate + NADPH + H+ + Oxygen <=> 3-Amino-2,4-dihydroxybenzoate + NADP+ + H2O (R12912, EC 1.14.13.249)
  (8S)-8-Amino-7-oxononanoate + Protein lysine + NADPH + H+ <=> [Protein]-N6-[(2S,3R)-2-amino-8-carboxyoctan-3-yl]-L-lysine + H2O + NADP+ (R12949, EC 2.6.1.121)
  [Protein]-N6-[(2S,3R)-2-amino-8-carboxyoctan-3-yl]-L-lysine + CO2 + H2O + NADP+ <=> (7R,8S)-8-Amino-7-(carboxyamino)nonanoate + [Protein]-(S)-2-amino-6-oxohexanoate + NADPH + H+ (R12950, EC 2.6.1.121)
  Hypotaurine + NADPH + H+ + Oxygen <=> Taurine + NADP+ + H2O (R12959, EC 1.8.1.-)
  alpha-L-Arabinopyranose + NADP+ <=> L-Arabinono-1,4-lactone + NADPH + H+ (R12972, EC 1.1.1.376)
  8-[(1R,2R)-3-Oxo-2-{(Z)-pent-2-enyl}cyclopentyl]octanoate + NADP+ <=> (9R,13R)-12-Oxo-phytodienoic acid + NADPH + H+ (R12992, EC 1.3.1.42)
  D-Glucose + NADP+ <=> 6-Dehydro-D-glucose + NADPH + H+ (R12997, EC 1.1.1.432)
  Secondary-alkyl amine + NADP+ + H2O <=> Ketone + NADPH + Ammonia + H+ (R13022, EC 1.4.1.28)
  L-Tyrosine + NADPH + Oxygen + H+ <=> 3,4-Dihydroxy-L-phenylalanine + NADP+ + H2O (R13031, EC 1.14.-.-)
  3,4-Dihydroxy-L-phenylalanine + NADPH + Oxygen + H+ <=> 2-Carboxy-2,3-dihydro-5,6-dihydroxyindole + NADP+ + 2 H2O (R13032, EC 1.14.-.-)
  5(S)-HETE + NADP+ <=> 5-OxoETE + NADPH + H+ (R13040, EC 1.1.1.-)
  11alpha-Hydroxy-9,15-dioxoprostanoate + NADP+ <=> (13E)-11alpha-Hydroxy-9,15-dioxoprost-13-enoate + NADPH + H+ (R13042, EC 1.3.1.48)
  Daidzein + NADPH + H+ <=> (R)-Dihydrodaidzein + NADP+ (R13054, EC 1.3.1.-)
  (S)-Dihydrodaidzein + NADPH + H+ <=> (3S,4R)-Tetrahydrodaidzein + NADP+ (R13056, EC 1.1.1.-)
  beta-L-Fucopyranose + NADP+ <=> L-Fucono-1,5-lactone + NADPH + H+ (R13105, EC 1.1.1.435)
  Fumagillol + NADP+ <=> 5-Dehydrofumagillol + NADPH + H+ (R13106, EC 1.1.1.437)
  L-Glutamate 5-semialdehyde + NADP+ + H2O <=> L-Glutamate + NADPH + H+ (R13148, EC 1.2.1.88)
  3-Oxo-5beta-steroid + NADP+ <=> 3-Oxo-Delta4-steroid + NADPH + H+ (R13168, EC 1.3.1.3)
  NADPH + NAD+ + H+ <=> NADP+ + NADH + H+ (R13176, EC 7.1.1.1)
  9 ATP + 6 NADPH + 3 CO2 + 5 H2O + 6 H+ <=> 9 ADP + 6 NADP+ + D-Glyceraldehyde 3-phosphate + 8 Orthophosphate (R13205)
  3 ATP + NADPH + 3 CO2 + HCO3- + NADH + 4 Reduced ferredoxin + Hydroquinone + 6 H+ <=> 3 ADP + NADP+ + Oxaloacetate + 3 Orthophosphate + NAD+ + 4 Oxidized ferredoxin + Quinone + H2O (R13206)
  3 ATP + NADPH + 4 CO2 + NADH + 4 Reduced ferredoxin + Hydroquinone + 6 H+ <=> 2 ADP + AMP + NADP+ + Oxaloacetate + 2 Orthophosphate + Diphosphate + NAD+ + 4 Oxidized ferredoxin + Quinone (R13207)
  ATP + 2 NADPH + 2 CO2 + CoA + NADH + 2 Reduced ferredoxin + 5 H+ <=> ADP + 2 NADP+ + Acetyl-CoA + Orthophosphate + NAD+ + 2 Oxidized ferredoxin + 2 H2O (R13208)
  5 ATP + 6 NADPH + 3 HCO3- + Quinone + 6 H+ <=> 3 ADP + 2 AMP + 6 NADP+ + Pyruvate + 3 Orthophosphate + 2 Diphosphate + Hydroquinone + H2O (R13209)
  3 ATP + 2 NADPH + 2 CO2 + CoA + 2 Reduced ferredoxin + Hydroquinone + H2O + 4 H+ <=> ADP + 2 AMP + 2 NADP+ + Acetyl-CoA + 3 Orthophosphate + Diphosphate + 2 Oxidized ferredoxin + Quinone (R13210)
  4 ATP + 5 NADPH + 2 HCO3- + CoA + NAD+ + 4 H+ <=> 2 ADP + 2 AMP + 5 NADP+ + Acetyl-CoA + 2 Orthophosphate + 2 Diphosphate + NADH + H2O (R13211)
  3-Oxo-5alpha-steroid + NADP+ <=> 3-Oxo-Delta4-steroid + NADPH + H+ (R13214, EC 1.3.1.22)
  5alpha-Pregnan-17alpha-ol-3,20-dione + NADP+ <=> 17alpha-Hydroxyprogesterone + NADPH + H+ (R13215, EC 1.3.1.22)
  5alpha-Pregnan-17alpha-ol-3,20-dione + NADPH + H+ <=> 5alpha-Pregnane-3alpha,17alpha-diol-20-one + NADP+ (R13217, EC 1.1.1.357)
  Androsterone + NADPH + H+ <=> Androstan-3alpha,17beta-diol + NADP+ (R13219, EC 1.1.1.51, 1.1.1.64)
  5alpha-Androstane-3,17-dione + NADPH + H+ <=> Dihydrotestosterone + NADP+ (R13220, EC 1.1.1.51, 1.1.1.64)
  3 ATP + NADPH + 3 CO2 + HCO3- + 2 NADH + 4 Reduced ferredoxin + 7 H+ <=> 3 ADP + NADP+ + Oxaloacetate + 3 Orthophosphate + 2 NAD+ + 4 Oxidized ferredoxin + H2O (R13222)
  Acetyl-CoA + n Malonyl-CoA + n NADPH + n NADH + 2n H+ <=> Very-long-chain acyl-CoA + n CoA + n CO2 + n NADP+ + n NAD+ + n H2O (R13255, EC 2.3.1.-)
  Long-chain (3R)-3-hydroxyacyl-[acyl-carrier protein] + NADP+ <=> Long-chain 3-oxoacyl-[acyl-carrier protein] + NADPH + H+ (R13259, EC 1.1.1.-)
  Very-long-chain (3R)-3-hydroxyacyl-[acyl-carrier protein] + NADP+ <=> Very-long-chain 3-oxoacyl-[acyl-carrier protein] + NADPH + H+ (R13263, EC 1.1.1.-)
  Ultra-long-chain mono-unsaturated (3R)-3-hydroxyacyl-[acyl-carrier protein] + NADP+ <=> Ultra-long-chain mono-unsaturated 3-oxo-fatty acyl-[acyl-carrier protein] + NADPH + H+ (R13267, EC 1.1.1.-)
  Ultra-long-chain di-unsaturated (3R)-3-hydroxyacyl-[acyl-carrier protein] + NADP+ <=> Ultra-long-chain di-unsaturated 3-oxo-fatty acyl-[acyl-carrier protein] + NADPH + H+ (R13271, EC 1.1.1.-)
  Trehalose monomycolate + NADP+ <=> Trehalose mycolic-beta-ketoester + NADPH + H+ (R13276)
  Putrescine + NADPH + H+ + Oxygen <=> N-Hydroxyputrescine + NADP+ + H2O (R13286, EC 1.14.13.252)
  N1-[(S)-3-amino-3-carboxypropyl]agmatine + NADP+ + H2O <=> Agmatine + L-Aspartate 4-semialdehyde + NADPH + H+ (R13291, EC 1.5.1.55)
  18-Hydroxynorfluorocurarine + NADPH + H+ <=> Wieland-Gumlich aldehyde + NADP+ (R13333, EC 1.5.1.57)
  Dihydroprecondylocarpine acetate + NADP+ <=> Precondylocarpine acetate + NADPH + H+ (R13345, EC 1.3.1.128)
  17-Dehydrostemmadenine + NADP+ <=> 3,17-Didehydrostemmadenine + NADPH (R13348, EC 1.5.1.56)
  Stemmadenine + NADP+ <=> 17-Dehydrostemmadenine + NADPH + H+ (R13349, EC 1.1.1.439)
  Rhazimol + NADP+ <=> Rhazimal + NADPH + H+ (R13377, EC 1.1.1.440)
  (20S)-19,20-Dihydrovomilenine + NADP+ <=> Vomilenine + NADPH + H+ (R13383, EC 1.3.1.73)
  Dolichol + NADP+ <=> Dolichal + NADPH + H+ (R13403, EC 1.1.1.441)
  Dolichal + NADP+ <=> ditrans,polycis-Polyprenal + NADPH + H+ (R13444, EC 1.3.1.94)
  Dehydrosecodine + Acetate + NADP+ <=> Precondylocarpine acetate + NADPH + H+ (R13445, EC 1.3.1.128)
  (2R)-2-Hydroxy-4-(methylsulfanyl)butanoate + NADP+ <=> 4-Methylthio-2-oxobutanoic acid + NADPH + H+ (R13446, EC 1.1.1.-)
  2 (3R)-3-Isocyanobutanoyl-[acyl-carrier protein] + L-Lysyl-[L-lysyl-carrier protein] + 2 NADPH <=> (3R)-N-[(2S)-1-Hydroxy-6-[(3R)-3-isocyanobutanamido]hexan-2-yl]-3-isocyanobutanamide + [L-Lysyl-carrier protein] + 2 Acyl-carrier protein + 2 NADP+ (R13508, EC 2.3.1.329)
  4-Nitrobenzoate + 2 NADPH + 2 H+ <=> 4-Hydroxylaminobenzoate + 2 NADP+ + H2O (R13557, EC 1.7.1.-)
  (2S)-2,3-Dihydroxypropane-1-sulfonate + NADP+ <=> 2-Oxo-3-hydroxypropane-1-sulfonate + NADPH + H+ (R13574, EC 1.1.1.-)

Pathways
  Photosynthesis (map00195)
  Glutathione metabolism (map00480)
  Nicotinate and nicotinamide metabolism (map00760)
  Drug metabolism - other enzymes (map00983)
  Metabolic pathways (map01100)
  Biosynthesis of cofactors (map01240)
  Thyroid hormone synthesis (map04918)
  Aldosterone synthesis and secretion (map04925)
  Alcoholic liver disease (map04936)
  Chemical carcinogenesis - reactive oxygen species (map05208)
  Diabetic cardiomyopathy (map05415)

Networks
  Steroid hormone biosynthesis (nt06019)
  Glutathione biosynthesis (nt06026)
  Lysine degradation (nt06036)

Classification
  Compounds with biological roles > Vitamins and cofactors > Cofactors > Coenzymes

Cross-references
  CAS: 53-59-8
  PubChem: 3308
  ChEBI: 18009
  PDB-CCD: NAP[PDBj]
  J-GLOBAL: J247.824B
